The MICOS Complex (MICOS-C) Family (TC 8.A.156)

Transporter Classification Database family. Class 8: Accessory Factors Involved in Transport; subclass 8.A: Auxiliary transport proteins. 9 transport systems.

8.A.156.1.1  MICOS complex subunit MICO10 (MOS1, MIO10, MCS10) of 97 aas and 1 or 2 TMSs. It induces curvature in the mitochondrial cristi membrane and influences mitochondrial electron transfer complex activities. See family description (Raven 2020).
  Example: MIC10 of Saccharomyces cerevisiae
  Protein: MIC10 (Q96VH5) - MICOS complex subunit MIC10 - Saccharomyces cerevisiae (strain ATCC 204508 / S288c) (Baker's yeast) - 1 TMS - Mitochondrion inner membrane / Single-pass membrane protein

8.A.156.1.2  MIC10 (MICOS10, MINO51) of 78 aas and 1 or 2 TMSs (Hoppins et al. 2011; Alkhaja et al. 2012).
  Example: MIC10 of Homo sapiens
  Protein: MICOS10 (Q5TGZ0) - MICOS complex subunit MIC10 - Homo sapiens (Human) - 1 TMS - Mitochondrion inner membrane / Single-pass membrane protein

8.A.156.2.1  MIC26 (MIC23, My025, FAM121B) of 198 aas and 2 TMSs, close together, near the C-terminus. See family description for its properties and functions.
  Example: MIC26 of Saccharomyces cerevisiae
  Protein: MIC26 (P50087) - MICOS subunit MIC26 - Saccharomyces cerevisiae (strain ATCC 204508 / S288c) (Baker's yeast) - 2 TMS - Mitochondrion inner membrane / Multi-pass membrane protein

8.A.156.2.2  Uncharacterized protein of 213 aas and 2 TMSs.
  Example: UP of Puccinia graminis
  Protein: KAA1078606.1 - hypothetical protein PGTUg99_013055 - Puccinia graminis f. sp. tritici - 2 TMS

8.A.156.2.3  Uncharacterized protein of 281 aas and 3 TMSs, one N-terminal, and two centrally located together.
  Example: UP of Mortierella alpina
  Protein: KAF9273289.1 - hypothetical protein BGZ68_001640 - Mortierella alpina - 3 TMS

8.A.156.2.4  Apolipo protein O-domain-containing protein of 212 aas and 2 central TMSs.
  Example: Apo-lipoprotein of Piptocephalis cylindrospora
  Protein: RKP13054.1 - apolipo protein O-domain-containing protein - Piptocephalis cylindrospora - 1 TMS

8.A.156.3.1  MIC26 (MIC23, MIC26, Myo25, FAM121B) of 198 aas and 2 TMSs. See family description for properties and functions.
  Example: MIC26 of Homo sapiens
  Protein: APOO (Q9BUR5) - MICOS complex subunit MIC26 - Homo sapiens (Human) - 2 TMS - Mitochondrion inner membrane / Single-pass membrane protein

8.A.156.3.2  MICOS complex subunit MIC27 isoform X4 of 253 aas and 2 TMSs.
  Example: MIC27 of Wasmannia auropunctata
  Protein: XP_011708321.1 - PREDICTED: MICOS complex subunit MIC27 isoform X4 - Wasmannia auropunctata - 2 TMS

8.A.156.3.3  MICOS complex subunit MIC27-like isoform X4 of 168 aas and 2 or 3 TMSs, one N-terminal and one or two more near the C-terminus.
  Example: MIC27-X4 of Salmo trutta (river trout)
  Protein: XP_029551681.1 - MICOS complex subunit MIC27-like isoform X4 - Salmo trutta - 2 TMS